Possible Homo sapiens genes, matched automatically to the figure's text: PC, TOE1, JAK2, ICAM1, CORT

Caption: . Dendritic cell maturation: Second enriched canonical pathway in benign CMTs, identified using IPA.
Paper: Gene expression profiling of spontaneously occurring canine mammary tumours: Insight into gene networks and pathways linked to cancer pathogenesis. Shahid Hussain, et al. PLoS One. 2018;13(12):e0208656. PMC6281268, Fig 9
Pathway figure: Gene expression profiling of spontaneously occurring canine mammary tumours: Insight into gene networks and pathways linked to cancer pathogenesis
